L-valine biosynthesis in Ruminiclostridium cellulolyticum (strain ATCC 35319 / DSM 5812 / JCM 6584 / H10) (Clostridium cellulolyticum)

Class: Amino-acid biosynthesis

Sub-pathway: L-valine from pyruvate
Step 2 of 4: Ketol-acid reductoisomerase (NADP(+)), gene ilvC (Ccel_3435), UniProt B8I1T8, EC 1.1.1.86
  (2R)-2,3-dihydroxy-3-methylbutanoate + NADP(+) = (2S)-2-acetolactate + NADPH + H(+) [RHEA:22068]
  (2R,3R)-2,3-dihydroxy-3-methylpentanoate + NADP(+) = (S)-2-ethyl-2-hydroxy-3-oxobutanoate + NADPH + H(+) [RHEA:13493]
  Cofactors: Mg(2+)
  Evidence for the pathway: by sequence model
Step 3 of 4: Dihydroxy-acid dehydratase, gene ilvD (Ccel_0302), UniProt B8I5A9, EC 4.2.1.9
  (2R)-2,3-dihydroxy-3-methylbutanoate => 3-methyl-2-oxobutanoate + H2O [RHEA:24809]
  (2R,3R)-2,3-dihydroxy-3-methylpentanoate => (S)-3-methyl-2-oxopentanoate + H2O [RHEA:27694]
  Cofactors: [2Fe-2S] cluster, Mg(2+)
  Evidence for the pathway: by sequence model
